OptFlux repository model iMH805_775: Transport, Extracellular (part 2 of 2)
Organism: Saccharomyces cerevisiae
310 reactions.

160. L-isoleucine transport via proton symport (1564)
   H+ [extracellular] + L-Isoleucine [extracellular] <-> H+ [cytoplasm] + L-Isoleucine [cytoplasm]

161. Tryptophol transport (extracellular (796)
   Indole-3-ethanol [cytoplasm] <-> Indole-3-ethanol [extracellular]

162. inositol transport in via proton symport (800)
   H+ [extracellular] + myo-Inositol [extracellular] <-> H+ [cytoplasm] + myo-Inositol [cytoplasm]

163. inositol transport in via proton symport (1572)
   H+ [extracellular] + myo-Inositol [extracellular] <-> H+ [cytoplasm] + myo-Inositol [cytoplasm]

164. inosine transport in via proton symport (801)
   H+ [extracellular] + Inosine [extracellular] <-> H+ [cytoplasm] + Inosine [cytoplasm]

165. potassium transport  via proton symport (814)
   H+ [extracellular] + potassium [extracellular] <-> H+ [cytoplasm] + potassium [cytoplasm]

166. L-lactate transport via proton symport (816)
   H+ [extracellular] + L-Lactate [extracellular] <-> H+ [cytoplasm] + L-Lactate [cytoplasm]
   Evidence: PMID 10198029

167. lanosterol transport (819)
   Lanosterol [extracellular] <-> Lanosterol [cytoplasm]
   Evidence: PMID 12077145

168. lanosterol transport (1576)
   Lanosterol [extracellular] <-> Lanosterol [cytoplasm]
   Evidence: PMID 12077145

169. L-leucine transport via proton symport (826)
   H+ [extracellular] + L-Leucine [extracellular] <-> H+ [cytoplasm] + L-Leucine [cytoplasm]

170. L-leucine transport via proton symport (1577)
   H+ [extracellular] + L-Leucine [extracellular] <-> H+ [cytoplasm] + L-Leucine [cytoplasm]

171. L-leucine transport via proton symport (1578)
   H+ [extracellular] + L-Leucine [extracellular] <-> H+ [cytoplasm] + L-Leucine [cytoplasm]

172. L-leucine transport via proton symport (1579)
   H+ [extracellular] + L-Leucine [extracellular] <-> H+ [cytoplasm] + L-Leucine [cytoplasm]

173. L-leucine transport via proton symport (1580)
   H+ [extracellular] + L-Leucine [extracellular] <-> H+ [cytoplasm] + L-Leucine [cytoplasm]

174. L-leucine transport via proton symport (1581)
   H+ [extracellular] + L-Leucine [extracellular] <-> H+ [cytoplasm] + L-Leucine [cytoplasm]

175. L-lysine transport via proton symport (837)
   H+ [extracellular] + L-Lysine [extracellular] <-> H+ [cytoplasm] + L-Lysine [cytoplasm]

176. L-lysine transport via proton symport (1584)
   H+ [extracellular] + L-Lysine [extracellular] <-> H+ [cytoplasm] + L-Lysine [cytoplasm]

177. maltose transport in via proton symport (844)
   H+ [extracellular] + Maltose [extracellular] <-> H+ [cytoplasm] + Maltose [cytoplasm]
   Evidence: PMID 7483839

178. maltose transport in via proton symport (1594)
   H+ [extracellular] + Maltose [extracellular] <-> H+ [cytoplasm] + Maltose [cytoplasm]
   Evidence: PMID 7483839

179. maltose transport in via proton symport (1595)
   H+ [extracellular] + Maltose [extracellular] <-> H+ [cytoplasm] + Maltose [cytoplasm]
   Evidence: PMID 7483839

180. maltose transport in via proton symport (1596)
   H+ [extracellular] + Maltose [extracellular] <-> H+ [cytoplasm] + Maltose [cytoplasm]
   Evidence: PMID 7483839

181. L-malate transport via proton symport (845)
   H+ [extracellular] + L-Malate [extracellular] <-> H+ [cytoplasm] + L-Malate [cytoplasm]

182. alpha-ketoglutarate/malate transporter (156)
   2-Oxoglutarate [cytoplasm] + L-Malate [extracellular] <-> L-Malate [cytoplasm] + 2-Oxoglutarate [extracellular]

183. 2-oxoglutarate transport via symport (158)
   2-Oxoglutarate [extracellular] + H+ [extracellular] <-> 2-Oxoglutarate [cytoplasm] + H+ [cytoplasm]

184. D-mannose transport in via proton symport (850)
   H+ [extracellular] + D-Mannose [extracellular] <-> H+ [cytoplasm] + D-Mannose [cytoplasm]

185. D-mannose transport in via proton symport (1597)
   H+ [extracellular] + D-Mannose [extracellular] <-> H+ [cytoplasm] + D-Mannose [cytoplasm]

186. D-mannose transport in via proton symport (1598)
   H+ [extracellular] + D-Mannose [extracellular] <-> H+ [cytoplasm] + D-Mannose [cytoplasm]

187. D-mannose transport in via proton symport (1599)
   H+ [extracellular] + D-Mannose [extracellular] <-> H+ [cytoplasm] + D-Mannose [cytoplasm]

188. D-mannose transport in via proton symport (1600)
   H+ [extracellular] + D-Mannose [extracellular] <-> H+ [cytoplasm] + D-Mannose [cytoplasm]

189. D-mannose transport in via proton symport (1601)
   H+ [extracellular] + D-Mannose [extracellular] <-> H+ [cytoplasm] + D-Mannose [cytoplasm]

190. D-mannose transport in via proton symport (1602)
   H+ [extracellular] + D-Mannose [extracellular] <-> H+ [cytoplasm] + D-Mannose [cytoplasm]

191. D-mannose transport in via proton symport (1603)
   H+ [extracellular] + D-Mannose [extracellular] <-> H+ [cytoplasm] + D-Mannose [cytoplasm]

192. D-mannose transport in via proton symport (1604)
   H+ [extracellular] + D-Mannose [extracellular] <-> H+ [cytoplasm] + D-Mannose [cytoplasm]

193. D-mannose transport in via proton symport (1605)
   H+ [extracellular] + D-Mannose [extracellular] <-> H+ [cytoplasm] + D-Mannose [cytoplasm]

194. D-mannose transport in via proton symport (1606)
   H+ [extracellular] + D-Mannose [extracellular] <-> H+ [cytoplasm] + D-Mannose [cytoplasm]

195. D-mannose transport in via proton symport (1607)
   H+ [extracellular] + D-Mannose [extracellular] <-> H+ [cytoplasm] + D-Mannose [cytoplasm]

196. D-mannose transport in via proton symport (1608)
   H+ [extracellular] + D-Mannose [extracellular] <-> H+ [cytoplasm] + D-Mannose [cytoplasm]

197. D-mannose transport in via proton symport (1609)
   H+ [extracellular] + D-Mannose [extracellular] <-> H+ [cytoplasm] + D-Mannose [cytoplasm]

198. D-mannose transport in via proton symport (1610)
   H+ [extracellular] + D-Mannose [extracellular] <-> H+ [cytoplasm] + D-Mannose [cytoplasm]

199. melibiose transport in via symport (862)
   H+ [extracellular] + Melibiose [extracellular] <-> H+ [cytoplasm] + Melibiose [cytoplasm]

200. L-methionine transport via proton symport (870)
   H+ [extracellular] + L-Methionine [extracellular] <-> H+ [cytoplasm] + L-Methionine [cytoplasm]

201. L-methionine transport via proton symport (1613)
   H+ [extracellular] + L-Methionine [extracellular] <-> H+ [cytoplasm] + L-Methionine [cytoplasm]

202. L-methionine transport via proton symport (1614)
   H+ [extracellular] + L-Methionine [extracellular] <-> H+ [cytoplasm] + L-Methionine [cytoplasm]

203. L-methionine transport via proton symport (1615)
   H+ [extracellular] + L-Methionine [extracellular] <-> H+ [cytoplasm] + L-Methionine [cytoplasm]

204. L-methionine transport via proton symport (1616)
   H+ [extracellular] + L-Methionine [extracellular] <-> H+ [cytoplasm] + L-Methionine [cytoplasm]

205. L-methionine transport via proton symport (1617)
   H+ [extracellular] + L-Methionine [extracellular] <-> H+ [cytoplasm] + L-Methionine [cytoplasm]

206. L-methionine transport via proton symport (1618)
   H+ [extracellular] + L-Methionine [extracellular] <-> H+ [cytoplasm] + L-Methionine [cytoplasm]

207. S-methylmethionine permease (886)
   H+ [extracellular] + S-Methyl-L-methionine [extracellular] <-> H+ [cytoplasm] + S-Methyl-L-methionine [cytoplasm]

208. Nicotinic acid transport (897)
   Nicotinate [extracellular] <-> Nicotinate [cytoplasm]
   Evidence: PMID 10869563

209. NADP transporter (910)
   NADP+ [cytoplasm] <-> NADP+ [extracellular]

210. sodium proton antiporter (H:NA is 1:1) (916)
   Sodium [cytoplasm] + H+ [extracellular] <-> H+ [cytoplasm] + Sodium [extracellular]

211. N,N-bisformyl-dityrosine transport (extracellular) (931)
   N,N-bisformyl-dityrosine [cytoplasm] <-> N,N-bisformyl-dityrosine [extracellular]
   Evidence: PMID 12455697

212. ammonia transport (933)
   Ammonium [extracellular] <-> Ammonium [cytoplasm]

213. ammonia transport (efflux, cytosol to extracellular) (934)
   Ammonium [cytoplasm] <-> Ammonium [extracellular]
   Evidence: PMID 12966084

214. nmntp (940)
   H+ [extracellular] + NMN [extracellular] <-> H+ [cytoplasm] + NMN [cytoplasm]

215. o2 transport (diffusion) (966)
   O2 [extracellular] <-> O2 [cytoplasm]

216. Oxaloacetate transport (969)
   Oxaloacetate [cytoplasm] <-> Oxaloacetate [extracellular]

217. Octadecanoate (n-C18:0) transport in via uniport (973)
   octadecanoate (n-C18:0) [extracellular] <-> octadecanoate (n-C18:0) [cytoplasm]

218. Octadecenoate (n-C18:1) transport in via uniport (974)
   octadecenoate (n-C18:1) [extracellular] <-> octadecenoate (n-C18:1) [cytoplasm]

219. Octadecynoate (n-C18:2) transport in via uniport (975)
   octadecadienoate (n-C18:2) [extracellular] <-> octadecadienoate (n-C18:2) [cytoplasm]

220. orntithine transport in via proton symport (988)
   H+ [extracellular] + Ornithine [extracellular] <-> H+ [cytoplasm] + Ornithine [cytoplasm]

221. orntithine transport in via proton symport (1643)
   H+ [extracellular] + Ornithine [extracellular] <-> H+ [cytoplasm] + Ornithine [cytoplasm]

222. Phenylacetaldehyde transport (extracellular) (995)
   Phenylacetaldehyde [cytoplasm] <-> Phenylacetaldehyde [extracellular]

223. PAP uniport (1001)
   Adenosine 3',5'-bisphosphate [extracellular] <-> Adenosine 3',5'-bisphosphate [cytoplasm]

224. peptide transport in via proton symport (1014)
   H+ [extracellular] + peptide [extracellular] <-> H+ [cytoplasm] + peptide [cytoplasm]

225. Phenethyl acetate transport (extracellular) (1029)
   Phenethyl acetate [cytoplasm] <-> Phenethyl acetate [extracellular]
   Evidence: PMID 10653746

226. L-phenylalanine transport via proton symport (1034)
   H+ [extracellular] + L-Phenylalanine [extracellular] <-> H+ [cytoplasm] + L-Phenylalanine [cytoplasm]

227. L-phenylalanine transport via proton symport (1659)
   H+ [extracellular] + L-Phenylalanine [extracellular] <-> H+ [cytoplasm] + L-Phenylalanine [cytoplasm]

228. L-phenylalanine transport via proton symport (1660)
   H+ [extracellular] + L-Phenylalanine [extracellular] <-> H+ [cytoplasm] + L-Phenylalanine [cytoplasm]

229. L-phenylalanine transport via proton symport (1661)
   H+ [extracellular] + L-Phenylalanine [extracellular] <-> H+ [cytoplasm] + L-Phenylalanine [cytoplasm]

230. L-phenylalanine transport via proton symport (1662)
   H+ [extracellular] + L-Phenylalanine [extracellular] <-> H+ [cytoplasm] + L-Phenylalanine [cytoplasm]

231. phosphate transport via symport (1038)
   H+ [extracellular] + Phosphate [extracellular] <-> H+ [cytoplasm] + Phosphate [cytoplasm]

232. Pantothenate transport via proton symport (1051)
   H+ [extracellular] + (R)-Pantothenate [extracellular] <-> H+ [cytoplasm] + (R)-Pantothenate [cytoplasm]

233. L-proline transport via proton symport (1079)
   H+ [extracellular] + L-Proline [extracellular] <-> H+ [cytoplasm] + L-Proline [cytoplasm]

234. L-proline transport via proton symport (1674)
   H+ [extracellular] + L-Proline [extracellular] <-> H+ [cytoplasm] + L-Proline [cytoplasm]

235. pyridoxine symport (1114)
   H+ [extracellular] + Pyridoxine [extracellular] <-> H+ [cytoplasm] + Pyridoxine [cytoplasm]
   Evidence: PMID 12649274

236. riboflavin transport in via proton symport (1134)
   H+ [extracellular] + Riboflavin [extracellular] <-> H+ [cytoplasm] + Riboflavin [cytoplasm]

237. ribose transport in via proton symporter (1136)
   H+ [extracellular] + D-Ribose [extracellular] <-> H+ [cytoplasm] + D-Ribose [cytoplasm]

238. D-sorbitol transport via passive diffusion (1161)
   D-Sorbitol [extracellular] <-> D-Sorbitol [cytoplasm]

239. L-sorbitol transport via passive diffusion (1162)
   L-Sorbitol [extracellular] <-> L-Sorbitol [cytoplasm]

240. L-serine transport via proton symport (1168)
   H+ [extracellular] + L-Serine [extracellular] <-> H+ [cytoplasm] + L-Serine [cytoplasm]

241. L-serine transport via proton symport (1704)
   H+ [extracellular] + L-Serine [extracellular] <-> H+ [cytoplasm] + L-Serine [cytoplasm]

242. L-serine transport via proton symport (1705)
   H+ [extracellular] + L-Serine [extracellular] <-> H+ [cytoplasm] + L-Serine [cytoplasm]

243. L-serine transport via proton symport (1706)
   H+ [extracellular] + L-Serine [extracellular] <-> H+ [cytoplasm] + L-Serine [cytoplasm]

244. L-serine transport via proton symport (1707)
   H+ [extracellular] + L-Serine [extracellular] <-> H+ [cytoplasm] + L-Serine [cytoplasm]

245. sulfite transport (efflux, cytosol to extracellular) (1179)
   Sulfite [cytoplasm] <-> Sulfite [extracellular]
   Evidence: PMID 10870099

246. sulfate uniport (1180)
   Sulfate [extracellular] <-> Sulfate [cytoplasm]

247. sulfate uniport (1710)
   Sulfate [extracellular] <-> Sulfate [cytoplasm]

248. sulfate uniport (1711)
   Sulfate [extracellular] <-> Sulfate [cytoplasm]

249. spermine transport via proton antiport (1188)
   H+ [cytoplasm] + Spermine [extracellular] <-> Spermine [cytoplasm] + H+ [extracellular]
   Evidence: PMID 9920864

250. L-sorbose transport (1194)
   L-Sorbose [extracellular] <-> L-Sorbose [cytoplasm]

251. succinate transport via proton symport (1196)
   H+ [extracellular] + Succinate [extracellular] <-> H+ [cytoplasm] + Succinate [cytoplasm]

252. sucrose transport in via proton symport (1204)
   H+ [extracellular] + Sucrose [extracellular] <-> H+ [cytoplasm] + Sucrose [cytoplasm]

253. taurine transport (1209)
   Taurine [cytoplasm] <-> Taurine [extracellular]
   Evidence: PMID 8293962

254. thymidine transport in via proton symport (1218)
   H+ [extracellular] + Thymidine [extracellular] <-> H+ [cytoplasm] + Thymidine [cytoplasm]

255. Thiamine transport in via proton symport (1222)
   H+ [extracellular] + Thiamin [extracellular] <-> H+ [cytoplasm] + Thiamin [cytoplasm]

256. Thiamine transport in via proton symport (1731)
   H+ [extracellular] + Thiamin [extracellular] <-> H+ [cytoplasm] + Thiamin [cytoplasm]

257. Thiamine transport in via proton symport (1732)
   H+ [extracellular] + Thiamin [extracellular] <-> H+ [cytoplasm] + Thiamin [cytoplasm]

258. L-threonine transport via proton symport (1231)
   H+ [extracellular] + L-Threonine [extracellular] <-> H+ [cytoplasm] + L-Threonine [cytoplasm]

259. L-threonine transport via proton symport (1733)
   H+ [extracellular] + L-Threonine [extracellular] <-> H+ [cytoplasm] + L-Threonine [cytoplasm]

260. L-threonine transport via proton symport (1734)
   H+ [extracellular] + L-Threonine [extracellular] <-> H+ [cytoplasm] + L-Threonine [cytoplasm]

261. L-threonine transport via proton symport (1735)
   H+ [extracellular] + L-Threonine [extracellular] <-> H+ [cytoplasm] + L-Threonine [cytoplasm]

262. thymine transport via proton antiport (1232)
   Thymine [cytoplasm] + H+ [extracellular] <-> H+ [cytoplasm] + Thymine [extracellular]

263. trehalose transport in via proton symporter (1254)
   H+ [extracellular] + Trehalose [extracellular] <-> H+ [cytoplasm] + Trehalose [cytoplasm]

264. L-tryptophan transport via proton symport (1262)
   H+ [extracellular] + L-Tryptophan [extracellular] <-> H+ [cytoplasm] + L-Tryptophan [cytoplasm]
   Evidence: PMID 9573211

265. L-tryptophan transport via proton symport (1742)
   H+ [extracellular] + L-Tryptophan [extracellular] <-> H+ [cytoplasm] + L-Tryptophan [cytoplasm]
   Evidence: PMID 9573211

266. L-tryptophan transport via proton symport (1743)
   H+ [extracellular] + L-Tryptophan [extracellular] <-> H+ [cytoplasm] + L-Tryptophan [cytoplasm]
   Evidence: PMID 9573211

267. L-tryptophan transport via proton symport (1744)
   H+ [extracellular] + L-Tryptophan [extracellular] <-> H+ [cytoplasm] + L-Tryptophan [cytoplasm]
   Evidence: PMID 9573211

268. L-tryptophan transport via proton symport (1745)
   H+ [extracellular] + L-Tryptophan [extracellular] <-> H+ [cytoplasm] + L-Tryptophan [cytoplasm]
   Evidence: PMID 9573211

269. fatty acid transport (1264)
   tetradecanoate (n-C14:0) [extracellular] <-> tetradecanoate (n-C14:0) [cytoplasm]

270. L-tyrosine transport via proton symport (1273)
   H+ [extracellular] + L-Tyrosine [extracellular] <-> H+ [cytoplasm] + L-Tyrosine [cytoplasm]

271. L-tyrosine transport via proton symport (1747)
   H+ [extracellular] + L-Tyrosine [extracellular] <-> H+ [cytoplasm] + L-Tyrosine [cytoplasm]

272. L-tyrosine transport via proton symport (1748)
   H+ [extracellular] + L-Tyrosine [extracellular] <-> H+ [cytoplasm] + L-Tyrosine [cytoplasm]

273. L-tyrosine transport via proton symport (1749)
   H+ [extracellular] + L-Tyrosine [extracellular] <-> H+ [cytoplasm] + L-Tyrosine [cytoplasm]

274. L-tyrosine transport via proton symport (1750)
   H+ [extracellular] + L-Tyrosine [extracellular] <-> H+ [cytoplasm] + L-Tyrosine [cytoplasm]

275. L-tyrosine transport via proton symport (1751)
   H+ [extracellular] + L-Tyrosine [extracellular] <-> H+ [cytoplasm] + L-Tyrosine [cytoplasm]

276. uracil transport in via proton symport (1289)
   H+ [extracellular] + Uracil [extracellular] <-> H+ [cytoplasm] + Uracil [cytoplasm]

277. urea transport via proton symport (2 H+) (1290)
   2 H+ [extracellular] + Urea [extracellular] <-> 2 H+ [cytoplasm] + Urea [cytoplasm]

278. uridine transport in via proton symport (1296)
   H+ [extracellular] + Uridine [extracellular] <-> H+ [cytoplasm] + Uridine [cytoplasm]
   Evidence: PMID 10827169

279. L-valine transport via proton symport (1304)
   H+ [extracellular] + L-Valine [extracellular] <-> H+ [cytoplasm] + L-Valine [cytoplasm]

280. L-valine transport via proton symport (1754)
   H+ [extracellular] + L-Valine [extracellular] <-> H+ [cytoplasm] + L-Valine [cytoplasm]

281. L-valine transport via proton symport (1755)
   H+ [extracellular] + L-Valine [extracellular] <-> H+ [cytoplasm] + L-Valine [cytoplasm]

282. L-valine transport via proton symport (1756)
   H+ [extracellular] + L-Valine [extracellular] <-> H+ [cytoplasm] + L-Valine [cytoplasm]

283. L-valine transport via proton symport (1757)
   H+ [extracellular] + L-Valine [extracellular] <-> H+ [cytoplasm] + L-Valine [cytoplasm]

284. xanthine transport (1305)
   Xanthine [extracellular] <-> Xanthine [cytoplasm]

285. xanthosine transport in via proton symport (1307)
   H+ [extracellular] + Xanthosine [extracellular] <-> H+ [cytoplasm] + Xanthosine [cytoplasm]

286. Xylitol transport via passive diffusion (1311)
   Xylitol [extracellular] <-> Xylitol [cytoplasm]

287. D-xylose transport (1312)
   D-Xylose [extracellular] <-> D-Xylose [cytoplasm]

288. zymosterol transport (1314)
   zymosterol [extracellular] <-> zymosterol [cytoplasm]
   Evidence: PMID 12077145

289. zymosterol transport (1761)
   zymosterol [extracellular] <-> zymosterol [cytoplasm]
   Evidence: PMID 12077145

290. ATPase, cytosolic (1390), EC 3.6.3.6
   ATP [cytoplasm] + H2O [cytoplasm] <-> ADP [cytoplasm] + Phosphate [cytoplasm] + H+ [extracellular]

291. H2O transport via diffusion (1546)
   H2O [extracellular] <-> H2O [cytoplasm]
   Evidence: PMID 9765289

292. ammonia transport (1629)
   Ammonium [extracellular] <-> Ammonium [cytoplasm]

293. ammonia transport (1630)
   Ammonium [extracellular] <-> Ammonium [cytoplasm]

294. phosphate transport via symport (1663)
   H+ [extracellular] + Phosphate [extracellular] <-> H+ [cytoplasm] + Phosphate [cytoplasm]

295. phosphate transport via symport (1664)
   H+ [extracellular] + Phosphate [extracellular] <-> H+ [cytoplasm] + Phosphate [cytoplasm]

296. phosphate transport via symport (1665)
   H+ [extracellular] + Phosphate [extracellular] <-> H+ [cytoplasm] + Phosphate [cytoplasm]

297. phosphate transport via symport (1666)
   H+ [extracellular] + Phosphate [extracellular] <-> H+ [cytoplasm] + Phosphate [cytoplasm]

298. glycerol transport via channel (673)
   Glycerol [cytoplasm] <-> Glycerol [extracellular]

299. glycerol transport via symport (674)
   Glycerol [extracellular] + H+ [extracellular] <-> Glycerol [cytoplasm] + H+ [cytoplasm]
   Evidence: PMID 15813700

300. putrescine transport in via proton antiport (1098)
   H+ [cytoplasm] + Putrescine [extracellular] <-> Putrescine [cytoplasm] + H+ [extracellular]
   Evidence: PMID 11171066

301. putrescine excretion (cytosol to extracellular) (1099)
   Putrescine [cytoplasm] <-> Putrescine [extracellular]
   Evidence: PMID 15668236

302. putrescine transport in via proton antiport (1679)
   H+ [cytoplasm] + Putrescine [extracellular] <-> Putrescine [cytoplasm] + H+ [extracellular]
   Evidence: PMID 11171066

303. Pyruvate exchange, diffusion (1121)
   Pyruvate [cytoplasm] <-> Pyruvate [extracellular]

304. pyruvate transport in via proton symport (1122)
   H+ [extracellular] + Pyruvate [extracellular] <-> H+ [cytoplasm] + Pyruvate [cytoplasm]

305. spermidine transport in via proton antiport (1184)
   H+ [cytoplasm] + Spermidine [extracellular] <-> Spermidine [cytoplasm] + H+ [extracellular]
   Evidence: PMID 17218313

306. spermidine excretion (cytosol to extracellular) (1185)
   Spermidine [cytoplasm] <-> Spermidine [extracellular]
   Evidence: PMID 15668236

307. spermidine transport in via proton antiport (1712)
   H+ [cytoplasm] + Spermidine [extracellular] <-> Spermidine [cytoplasm] + H+ [extracellular]
   Evidence: PMID 17218313

308. spermidine transport in via proton antiport (1713)
   H+ [cytoplasm] + Spermidine [extracellular] <-> Spermidine [cytoplasm] + H+ [extracellular]
   Evidence: PMID 17218313

309. spermidine transport in via proton antiport (1714)
   H+ [cytoplasm] + Spermidine [extracellular] <-> Spermidine [cytoplasm] + H+ [extracellular]
   Evidence: PMID 17218313

310. spermidine transport in via proton antiport (1715)
   H+ [cytoplasm] + Spermidine [extracellular] <-> Spermidine [cytoplasm] + H+ [extracellular]
   Evidence: PMID 17218313